11(R)-HETE (cpd10477) in ModelSEED biochemistry

formula C20H31O3, charge -1, mass 319.0; SMILES CCCCC/C=C\C=C\[C@H](O)C/C=C\C/C=C\CCCC(=O)[O-]; InChIKey GCZRCCHPLVMMJE-WXMXURGXSA-M

Synonyms: (11R)-hydroxy-(5Z,8Z,12E,14Z)-eicosatetraenoate; (5Z,8Z,11R,12E,14Z)-11-hydroxyeicosatetraenoate; (5Z,8Z,11R,12E,14Z)-11-hydroxyicosa-5,8,12,14-tetraenoate; (5Z,8Z,11R,12E,14Z)-11-hydroxyicosatetraenoate; (5Z,8Z,12E,14Z)-(11R)-Hydroxyeicosa-5,8,12,14-tetraenoic acid; (5Z,8Z,12E,14Z)-(11R)-Hydroxyicosa-5,8,12,14-tetraenoic acid

KEGG C14780; MetaCyc CPD-24570; ChEBI 78836

Formed in:
- O2 + 2 H+ + Arachidonate + Donor-H2 <=> H2O + 11(R)-HETE + Sulfur-Acceptors (rxn53027)
- O2 + Arachidonate + reduced [NADPH--hemoprotein reductase] <=> H2O + H+ + 11(R)-HETE + oxidized [NADPH--hemoprotein reductase] (rxn53320)
- H2O + 2-[(11R)-hydroxy-(5Z,8Z,12E,14Z)-eicosatetraenoyl]-sn-glycero-3-phosphocholine => H+ + Glycerophosphocholine + 11(R)-HETE (rxn53548)
Consumed in:
- NAD + 11(R)-HETE <=> NADH + H+ + 11-oxo-(5Z,8Z,12E,14Z)-eicosatetraenoate (rxn52663)